Data on one enzyme class from the literature (BRENDA) (part 1 of 2)
Reaction: N-acyl-D-amino acid + H2O = a carboxylate + D-amino acid

Wakayama, M.; Katsuno, Y.; Hayashi, S.; Miyamoto, Y.; Sakai, K.; Moriguchi, M. Cloning and sequencing of a gene encoding D-aminoacylase from Alcaligenes xylosoxydans subsp. xylosoxydans A-6 and expression of the gene in Escherichia coli (1995), Biosci. Biotechnol. Biochem., 59, 2115-2119.
Organisms: Achromobacter xylosoxidans
Substrates and products: N-acetyl-D-Leu + H2O -> acetate + D-Leu; N-Acetyl-D-Met + H2O -> acetate + D-Met; N-Acetyl-D-norleucine + H2O -> acetate + D-norleucine; N-Acetyl-D-Phe + H2O -> acetate + D-Phe
Inhibitors (-): Co2+ (1 mM); Cu2+ (1 mM, 98% inhibition); Fe2+ (1 mM); Ni2+ (1 mM); Zn2+ (1 mM, 94% inhibition)
Specific activity: 1000 µmol/min/mg
Subunits: x * 52000, SDS-PAGE; x * 51918, calculation from nucleotide sequence
Molecular weight: 45000 Da (gel filtration); 51918 Da (x * 51918, calculation from nucleotide sequence); 52000 Da (x * 52000, SDS-PAGE)
pH optimum: 7-8
Temperature optimum: 50 °C
pH stability: 7-8 (optimal stability between pH 7 and pH 8)
Cloning: expression in Escherichia coli
Purification: recombinant enzyme

Wakayama, M.; Hayashi, S.; Yatsuda, Y.; Katsuno, Y.; Sakai, K.; Moriguchi, M. Overproduction of D-aminoacylase from Alcaligenes xylosoxydans subsp. xylosoxydans A-6 in Escherichia coli and its purification (1996), Protein Expr. Purif., 7, 395-399.
Organisms: Achromobacter xylosoxidans
Substrates and products: N-acetyl-D-Leu + H2O -> acetate + D-Leu
Specific activity: 2023 µmol/min/mg
Cloning: ovoerproduction in Escherichia coli
Purification: recombinant enzyme

Sugie, M.; Suzuki, H. Purification and properties of D-aminoacylase of Streptomyces olivaceus (1978), Agric. Biol. Chem., 42, 107-133.
Organisms: Streptomyces olivaceus
Substrates and products: N-acetyl-D-Leu + H2O -> acetate + D-Leu; N-Acetyl-D-Phe + H2O -> acetate + D-Phe; N-Acetyl-D-phenylglycine + H2O -> acetate + D-phenylglycine; N-Acetyl-D-Trp + H2O -> acetate + D-Trp; N-acetyl-D-Val + H2O -> acetate + D-Val
Metals and ions: Co2+ (activation)
Inhibitors (-): Ag+; Cu2+; EDTA; Fe2+ (weak); Hg2+; Ni2+ (weak)
KM: 1.13 mM for N-Acetyl-D-phenylglycine; 1.71 mM for N-Acetyl-D-Phe; 2.43 mM for N-Acetyl-D-Leu; 2.9 mM for N-Acetyl-D-Trp; 2.95 mM for N-Acetyl-D-Phe
Specific activity: 571.1 µmol/min/mg
pH optimum: 7
pH range: 6.3-9.3 (pH 6.3: about 30% of maximal activity, pH 9.3: about 70% of maximal activity)
Temperature optimum: 50 °C
Temperature range: 30-60 °C (30°C: about 50% of maximal activity, 60°C: about 30% of maximal activity)
pH stability: 5 (5°C, 20 h, complete loss of activity); 5.5 (5°C, 20 h, about 50% loss of activity); 6 (5°C, 20 h, stable); 7.5 (5°C, 20 h, about 40% loss of activity)
Thermal stability: 40 °C (pH 7.0, 15 min, stable up to); 60 °C (pH 7.0, 15 min, complete inactivation)
Stability: CoCl2 protects from denaturation
Purification: partial
Renaturation: 60 min preincubation with 1 mM Na2EDTA at 30°C causes irreversible inactivation

Yang, Y.B.; Lin, C.S.; Tseng, C.P.; Wang, Y.J.; Tsai, Y.C. Purification and characterization of D-aminoacylase from Alcaligenes faecalis DA1 (1991), Appl. Environ. Microbiol., 57, 1259-1260.
Organisms: Alcaligenes faecalis, Alcaligenes faecalis DA1
Substrates and products: N-Acetyl-D-Ala + H2O -> acetate + D-Ala [Alcaligenes faecalis]; N-Acetyl-D-Asn + H2O -> acetate + D-Asn [Alcaligenes faecalis]; N-acetyl-D-Leu + H2O -> acetate + D-Leu [Alcaligenes faecalis, Alcaligenes faecalis DA1]; N-Acetyl-D-Met + H2O -> acetate + D-Met [Alcaligenes faecalis, Alcaligenes faecalis DA1]; N-Acetyl-D-Phe + H2O -> acetate + D-Phe [Alcaligenes faecalis, Alcaligenes faecalis DA1]; N-Acetyl-D-phenylglycine + H2O -> acetate + D-phenylglycine [Alcaligenes faecalis, Alcaligenes faecalis DA1]; N-Acetyl-D-Trp + H2O -> acetate + D-Trp [Alcaligenes faecalis, Alcaligenes faecalis DA1]; N-Chloroacetyl-D-Val + H2O -> Chloroacetate + D-Val [Alcaligenes faecalis]
Specific activity: 580 µmol/min/mg [Alcaligenes faecalis]
Subunits: monomer (1 * 55000, SDS-PAGE) [Alcaligenes faecalis]
Molecular weight: 55000 Da (gel filtration) [Alcaligenes faecalis]
pH optimum: 7-8 [Alcaligenes faecalis]
Temperature optimum: 45 °C (soluble and immobilized enzyme) [Alcaligenes faecalis]
pH stability: 5-11 (stable between pH 5.0 and pH 11.0, soluble enzyme) [Alcaligenes faecalis]
Thermal stability: 30 °C (stable for at least 12 h) [Alcaligenes faecalis]

Tsai, Y.C.; Tseng, C.P.; Hsiao, K.M.; Chen, L.Y. Production and purification of D-aminoacylase from Alcaligenes denitrificans and taxonomic study of the strain (1988), Appl. Environ. Microbiol., 54, 984-989.
Organisms: Achromobacter denitrificans
Substrates and products: hydrolysis of N-acetyl-L-amino acids is almost negligible; N-acetyl-D-Leu + H2O -> acetate + D-Leu; N-Acetyl-D-Met + H2O -> acetate + D-Met; N-Acetyl-D-phenylglycine + H2O -> acetate + D-phenylglycine; N-Acetyl-D-Trp + H2O -> acetate + D-Trp; N-acetyl-D-Val + H2O -> acetate + D-Val
Molecular weight: 58000 Da (gel filtration)

Chen, H.P.; Wu, S.H.; Wang, K.T. D-Aminoacylase from Alcaligenes faecalis possesses novel activities on D-methionine (1994), Bioorg. Med. Chem., 2, 1-5.
Organisms: Alcaligenes faecalis, Alcaligenes faecalis DA1
Substrates and products: Acetate + D-ethionine -> N-Acetyl-D-ethionine + H2O [Alcaligenes faecalis]; Formate + D-Met -> N-Formyl-D-Met + H2O [Alcaligenes faecalis]; N-Acetyl-D-Ala + H2O -> acetate + D-Ala [Alcaligenes faecalis, Alcaligenes faecalis DA1]; N-acetyl-D-Leu + H2O -> acetate + D-Leu [Alcaligenes faecalis, Alcaligenes faecalis DA1]; N-Acetyl-D-Met + H2O -> acetate + D-Met (r) [Alcaligenes faecalis, Alcaligenes faecalis DA1]; N-Acetyl-D-Met-Gly + H2O -> acetate + D-Met-Gly (fair reactivity) [Alcaligenes faecalis]; N-Acetyl-D-Met-OMe + H2O -> acetate + D-Met-OMe (fair reactivity) [Alcaligenes faecalis]; N-Acetyl-D-Phe + H2O -> acetate + D-Phe [Alcaligenes faecalis, Alcaligenes faecalis DA1]; N-Acetyl-D-Trp + H2O -> acetate + D-Trp [Alcaligenes faecalis, Alcaligenes faecalis DA1]; N-Acetyl-Gly + H2O -> acetate + Gly (fair reactivity) [Alcaligenes faecalis]; N-Benzoyl-D-Leu + H2O -> Benzoate + D-Leu [Alcaligenes faecalis]; N-Benzoyl-D-Met + H2O -> Benzoate + D-Met [Alcaligenes faecalis]; N-Benzoyl-D-Phe + H2O -> Benzoate + D-Phe [Alcaligenes faecalis]; N-Benzyloxycarbonyl-D-Leu + H2O -> Benzyloxycarbonate + D-Leu (fair reactivity) [Alcaligenes faecalis]; N-Benzyloxycarbonyl-D-Met + H2O -> Benzyloxycarbonate + D-Met (fair reactivity) [Alcaligenes faecalis]

Tsai, Y.C.; Lin, C.S.; Tseng, T.H.; Lee, H.; Wang, Y.J. Production and immobilization of D-aminoacylase of Alcaligenes faecalis DA1 for optimal resolution of N-acyl-DL-amino acids (1992), Enzyme Microb. Technol., 14, 384-389.
Organisms: Alcaligenes faecalis, Alcaligenes faecalis DA1
Substrates and products: N-Acetyl-D-Ala + H2O -> acetate + D-Ala [Alcaligenes faecalis]; N-Acetyl-D-Asn + H2O -> acetate + D-Asn [Alcaligenes faecalis]; N-acetyl-D-Leu + H2O -> acetate + D-Leu [Alcaligenes faecalis, Alcaligenes faecalis DA1]; N-Acetyl-D-Met + H2O -> acetate + D-Met [Alcaligenes faecalis, Alcaligenes faecalis DA1]; N-Acetyl-D-Phe + H2O -> acetate + D-Phe [Alcaligenes faecalis, Alcaligenes faecalis DA1]; N-Acetyl-D-phenylglycine + H2O -> acetate + D-phenylglycine [Alcaligenes faecalis, Alcaligenes faecalis DA1]; N-Acetyl-D-Trp + H2O -> acetate + D-Trp [Alcaligenes faecalis, Alcaligenes faecalis DA1]; N-Chloroacetyl-D-Val + H2O -> Chloroacetate + D-Val [Alcaligenes faecalis]
KM: 0.22 mM for N-Acetyl-D-Met (immobilized enzyme) [Alcaligenes faecalis]; 1 mM for N-Acetyl-D-Met (soluble enzyme) [Alcaligenes faecalis]
pH optimum: 8 (soluble and immobilized enzyme) [Alcaligenes faecalis]
pH range: 6-10 (pH 6: about 60% of maximal activity, pH 10: about 30% of maximal activity) [Alcaligenes faecalis]
Temperature optimum: 45 °C (soluble and immobilized enzyme) [Alcaligenes faecalis]
pH stability: 5-11 (stable between pH 5.0 and pH 11.0, soluble enzyme) [Alcaligenes faecalis]; 5-9 (stable between pH 5 and pH 9, immobilized enzyme) [Alcaligenes faecalis]
Thermal stability: 30 °C (half-life of the immobilized enzyme: 18 days) [Alcaligenes faecalis]; 30 °C (protein concentration 0.7 mg/ml, half-life of the free enzyme: 4 days) [Alcaligenes faecalis]; 40 °C (soluble and immobilized enzyme, stable up to) [Alcaligenes faecalis]
Stability: immobilized enzyme retains 90% of the initial activity after 17 days of continous operation [Alcaligenes faecalis]
Storage: 4°C, 0.02% NaN3, immobilized enzyme is stable for more than 2 months [Alcaligenes faecalis]
Purification: partial [Alcaligenes faecalis]

Kubo, K.; Ishikura, T.; Fukagawa, Y. Deacetylation of PS-5, a new beta-lactam compound. II. Separation and purification of L- and D-amino acid acylases from Pseudomonas sp. 1158 (1980), J. Antibiot., 33, 550-555.
Organisms: Pseudomonas sp., Pseudomonas sp. 1158
Substrates and products: beta-Lactam PS-5 + H2O -> beta-Lactam NS5 + H2O (product: i.e. deacetylated PS-5) [Pseudomonas sp., Pseudomonas sp. 1158]
Molecular weight: 100000 Da (gel filtration) [Pseudomonas sp.]

Kameda, Y.; Hase, T.; Kanatomo, S.; Kita, Y. Studies on acylase activity and micro-organisms. XXVL. Purification and properties of D-acylase (N-acyl-D-amino-acid amidohydrolase) from AAA 6029 (Pseudomonas sp.) (1978), Chem. Pharm. Bull., 26, 2698-2704.
Organisms: Pseudomonas sp., Pseudomonas sp. AAA 6029
Substrates and products: N-Acetyl-D-Ala + H2O -> acetate + D-Ala [Pseudomonas sp., Pseudomonas sp. AAA 6029]; N-acetyl-D-Leu + H2O -> acetate + D-Leu [Pseudomonas sp., Pseudomonas sp. AAA 6029]; N-Acetyl-D-Met + H2O -> acetate + D-Met [Pseudomonas sp., Pseudomonas sp. AAA 6029]; N-Acetyl-D-Phe + H2O -> acetate + D-Phe [Pseudomonas sp., Pseudomonas sp. AAA 6029]; N-Benzoyl-Ala + H2O -> Benzoate + Ala [Pseudomonas sp.]; N-Benzoyl-D-Leu + H2O -> Benzoate + D-Leu [Pseudomonas sp.]; N-Benzoyl-D-Met + H2O -> Benzoate + D-Met [Pseudomonas sp.]; N-Benzoyl-D-Phe + H2O -> Benzoate + D-Phe [Pseudomonas sp., Pseudomonas sp. AAA 6029]; N-Benzoyl-Val + H2O -> Benzoate + Val [Pseudomonas sp.]; N-Formyl-D-Phe + H2O -> Formate + D-Phe [Pseudomonas sp.]; N-Phenylacetyl-D-Phe + H2O -> Phenylacetate + D-Phe [Pseudomonas sp.]
Activators (+): L-Cys (slight stimulation) [Pseudomonas sp.]
Inhibitors (-): Hg2+ [Pseudomonas sp.]; PCMB (1 mM) [Pseudomonas sp.]; Zn2+ [Pseudomonas sp.]
Specific activity: 40.6 µmol/min/mg [Pseudomonas sp.]
Molecular weight: 45000 Da (gel filtration) [Pseudomonas sp.]
pH optimum: 6.8 (N-acetyl-D-Phe, N-formyl-D-Phe) [Pseudomonas sp.]; 7.5 (N-phenylacetyl-D-Phe) [Pseudomonas sp.]; 10.5 (N-phenylacetyl-D-Phe) [Pseudomonas sp.]
pH stability: 7-9 (4°C, 48 h, relatively stable between pH 7 and pH 9) [Pseudomonas sp.]
Thermal stability: 45 °C (pH 8.0, 5 min, stable up to) [Pseudomonas sp.]
Stability: not stabilized in presence of 10% glycerol [Pseudomonas sp.]

Moriguchi, M.; Sakai, K.; Miyamoto, Y.; Wakayama, M. Production, purification, and characterization of D-aminoacylase from Alcaligenes xylosoxydans subsp. xylosoxydans A-6 (1993), Biosci. Biotechnol. Biochem., 57, 1149-1152.
Organisms: Achromobacter xylosoxidans
Natural substrates and products: the best inducers are a poor substrate, N-acetyl-gamma-methyl-D-Leu, and an inhibitor, N-acetyl-D-alloisoleucine
Substrates and products: N-acetyl-D-Leu + H2O -> acetate + D-Leu; N-Acetyl-D-Met + H2O -> acetate + D-Met; N-Acetyl-D-norleucine + H2O -> acetate + D-norleucine; N-Acetyl-D-Phe + H2O -> acetate + D-Phe; N-Butyl-D-Leu + H2O -> Butanoate + D-Leu; N-Formyl-D-Leu + H2O -> Formate + D-Leu; N-Propionyl-D-Leu + H2O -> Propanoate + D-Leu
Inhibitors (-): Co2+; Cu2+; D-Phe; Fe2+; N-Acetyl-D-allosoleucine; Ni2+; Zn2+
KM: 9.8 mM for N-Acetyl-D-Leu
Specific activity: 990 µmol/min/mg
Subunits: monomer (1 * 52000, SDS-PAGE)
Molecular weight: 52000 Da (1 * 52000, SDS-PAGE); 58000 Da (gel filtration)
pH optimum: 7
Temperature optimum: 50 °C
pH stability: 7.4 (50°C, 10 min, 5% loss of activity); 8.1 (50°C, 10 min, optimal stability at); 8.3 (50°C, 10 min, 17% loss of activity)
Thermal stability: 40 °C (stable up to); 50 °C (pH 8.1, 10 min, optimal stability at); 50 °C (pH 7.4, 10 min, 5% loss of activity); 50 °C (pH 8.3, 10 min, 17% loss of activity); 60 °C (complete loss of activity above)

Yang, Y.B.; Hsiao, K.M.; Li, H.; Yano, H.; Tsugita, A.; Tsai, Y.C. Characterization of D-aminoacylase from Alcaligenes denitrificans DA181 (1992), Biosci. Biotechnol. Biochem., 56, 1392-1395.
Organisms: Achromobacter denitrificans
Substrates and products: N-acetyl-D-Leu + H2O -> acetate + D-Leu; N-Acetyl-D-Met + H2O -> acetate + D-Met; N-Acetyl-D-Phe + H2O -> acetate + D-Phe; N-Chloroacetyl-D-Val + H2O -> Chloroacetate + D-Val
Metals and ions: Zinc (the enzyme contains 2.1 gatom of zinc per mol of enzyme)
Inhibitors (-): Cd2+ (partial); Cu2+ (1 mM, complete inhibition); EDTA (activity is fully restored by Co2+, and partially restored by Zn2+); Pb2+ (partial); phosphate; Zn2+ (1 mM, complete inhibition)
KM: 0.13 mM for N-Chloroacetyl-D-Val; 0.14 mM for N-Acetyl-D-Leu; 0.27 mM for N-Acetyl-D-Phe; 0.48 mM for N-Acetyl-D-Met
kcat: 382 s-1 for N-Chloroacetyl-D-Val; 468 s-1 for N-Acetyl-D-Leu; 877 s-1 for N-Acetyl-D-Phe; 1040 s-1 for N-Acetyl-D-Met
Subunits: monomer (1 * 58000, SDS-PAGE)
Molecular weight: 58000 Da (gel filtration)
pH optimum: 7.5
pH stability: 6-11 (stable)
Thermal stability: 55 °C (in presence of 0.2 mg/ml bovine serum albumin, 1 h, stable up to)

Kubo, K.; Ishikura, T.; Fukagawa, Y. Deacetylation of PS-5, a new beta-lactam compound. III. Enzymological characterization of L-amino acid acylase and D-amino acid acylase from Pseudomonas sp. 1158 (1980), J. Antibiot., 33, 556-565.
Organisms: Pseudomonas sp., Pseudomonas sp. 1158
Substrates and products: beta-Lactam PS-5 + H2O -> beta-Lactam NS5 + H2O [Pseudomonas sp.]; the enzyme acts as a peptidase on dipeptides and tripeptides [Pseudomonas sp., Pseudomonas sp. 1158]; N-Acetyl-D-Ala + H2O -> acetate + D-Ala [Pseudomonas sp.]; N-Acetyl-D-Asn + H2O -> acetate + D-Asn [Pseudomonas sp.]; N-acetyl-D-Leu + H2O -> acetate + D-Leu [Pseudomonas sp., Pseudomonas sp. 1158]; N-Acetyl-D-Met + H2O -> acetate + D-Met [Pseudomonas sp., Pseudomonas sp. 1158]; N-Acetyl-D-Phe + H2O -> acetate + D-Phe [Pseudomonas sp., Pseudomonas sp. 1158]; N-Acetyl-D-Tyr + H2O -> acetate + D-Tyr [Pseudomonas sp.]; N-Acetyl-Gly + H2O -> acetate + Gly [Pseudomonas sp.]; N-Chloroacetyl-D-Val + H2O -> Chloroacetate + D-Val [Pseudomonas sp., Pseudomonas sp. 1158]
Inhibitors (-): Cd2+ (slightly) [Pseudomonas sp.]; Cu2+ [Pseudomonas sp.]; EDTA [Pseudomonas sp.]; Hg2+ [Pseudomonas sp.]; KCN [Pseudomonas sp.]; monoiodoacetate [Pseudomonas sp.]; NEM [Pseudomonas sp.]; PCMB [Pseudomonas sp.]; Sn2+ (slightly) [Pseudomonas sp.]
pH optimum: 7.4 [Pseudomonas sp.]
pH range: 6-9.5 (pH 6.0: about 35% of maximal activity, pH 9.5: about 45% of maximal activity) [Pseudomonas sp.]
Temperature optimum: 77 °C (activity increases up to 77 C) [Pseudomonas sp.]
pH stability: 6.5 (optimal stability) [Pseudomonas sp.]
Thermal stability: 50 °C (stable below) [Pseudomonas sp.]

Wakayama, M.; Yada, H.; Kanda, S.; Hayashi, S.; Yatsuda, Y.; Sakai, K.; Moriguchi, M. Role of conserved histidine residues in D-aminoacylase from Alcaligenes xylosoxydans subsp. xylosoxydans A-6 (2000), Biosci. Biotechnol. Biochem., 64, 1-8.
Organisms: Achromobacter xylosoxidans
Substrates and products: N-acetyl-D-leucine + H2O -> acetate + D-leucine
Metals and ions: Zinc (wild-type enzyme contains 2.3 gatom of zinc per mol of enzyme, mutant enzyme H67N contains 2.2 gatom of zinc per mol of enzyme, mutant enzyme H250N contains 0.7 gatom of zinc per mol of enzyme)
Inhibitors (-): 1-ethyl-3-(3-dimethylaminopropyl)-carbodiimide (16% inhibition at 1 mM, 45% inhibition at 10 mM); 2,4,6-Trinitrobenzene-1-sulfonate (40% inhihition at 1 mM, 86% inhibition at 10 mM); 3-Bromopyruvate (10 mM, 28% inhibition); 4-(2-aminoethyl)benzenesulfonyl fluoride hydrochloride (17% inhibition at 1 mM, 42% inhibition at 10 mM); 5,5'-dithiobis(2-nitrobenzoic acid) (10 mM, 41% inhibition); diethyl dicarbonate (93% inhibition by 93 mM, complete inhibition by 10 mM); iodoacetate (10 mM, 37% inhibition); N-Acetylimidazole (88% inhibition at 1 mM, 96% inhibition at 10 mM); NEM (10 mM, 27% inhibition); Phenylglyoxal (55% inhibition at 1 mM, 98% inhibition at 10 mM)
KM: 0.61 mM for N-acetyl-D-leucine (mutant enzyme H251N); 1.44 mM for N-acetyl-D-leucine (mutant enzyme H67N); 1.93 mM for N-acetyl-D-leucine (wild-type enzyme); 11.6 mM for N-acetyl-D-leucine (mutant enzyme H250N)
kcat: 0.0147 s-1 for N-acetyl-D-leucine (mutant enzyme H67N); 0.297 s-1 for N-acetyl-D-leucine (mutant enzyme H250N); 593.3 s-1 for N-acetyl-D-leucine (mutant enzyme H251N); 1225 s-1 for N-acetyl-D-leucine (wild-type enzyme)
Variants: H250N (KM-value for N-acetyl-D-leucine is 6fold higher than the wild-type value, turnover number is 0.0246% of the wild-type value. Below 1% of the relative activity compared with wild-type enzyme.The zinc content of the mutant enzyme is 0.7 gatom per mol, compared to 2.3 gatom per mol for the wild-type enzyme); H251N (approximately 30% of the activity of wild-type enzyme. KM-value for N-acetyl-D-leucine is 32% of the wild-type value, turnover number is 48% of the wild-type value.); H67I (no detectable activity); H67N (KM-value for N-acetyl-D-leucine is 75% of the wild-type value, turnover number is 0.0012% of the wild-type value. The zinc content of the mutant enzyme is 2.2 gatom per mol, compared to 2.3 gatom per mol for the wild-type enzyme)
Subunits: x * 52000, wild-type enzyme and mutant enzymes H167N, H67I, H250N and H251N, SDS-PAGE
Molecular weight: 52000 Da (x * 52000, wild-type enzyme and mutant enzymes H167N, H67I, H250N and H251N, SDS-PAGE)

Liaw, S.H.; Chen, S.J.; Ko, T.P.; Hsu, C.S.; Chen, C.J.; Wang, A.H.; Tsai, Y.C. Crystal structure of D-aminoacylase from Alcaligenes faecalis DA1. A novel subset of amidohydrolases and insights into the enzyme mechanism (2003), J. Biol. Chem., 278, 4957-4962.
Organisms: Alcaligenes faecalis, Alcaligenes faecalis DA1
Crystal structure: structure determined at 1.5 A resolution. The protein comprises a small beta-barrel and a catalytic (betaalpha)8-barrel with a 63-residue insertion. Crystal structure reveals that the enzyme belongs to the alpha/beta barrel amidohydrolase superfamily [Alcaligenes faecalis]

Lai, W.L.; Chou, L.Y.; Ting, C.Y.; Kirby, R.; Tsai, Y.C.; Wang, A.H.; Liaw, S.H. The functional role of the binuclear metal center in D-aminoacylase: one-metal activation and second-metal attenuation (2004), J. Biol. Chem., 279, 13962-13967.
Organisms: Alcaligenes faecalis, Alcaligenes faecalis DA1
Substrates and products: N-Acetyl-D-Met + H2O -> acetate + D-Met [Alcaligenes faecalis, Alcaligenes faecalis DA1]
Metals and ions: Zn2+ (catalytically essential Zn2+ is tightly bound at the beta site with coordination by Cys96, His220 and His250) [Alcaligenes faecalis]
Inhibitors (-): Cd2+ (noncompetitive, binds at the alpha1 subsite ligated by His67, His69 and Asp366) [Alcaligenes faecalis]; Cu2+ (noncompetitive, binds at the alpha2 subsite chelated by His67, His69 and Cys96) [Alcaligenes faecalis]; no inhibition by Ni2+, Co2+, Mg2+, Mn2+ and Ca2+ [Alcaligenes faecalis]; Zn2+ (noncompetitive, binds at the alpha1 subsite ligated by His67, His69 and Asp366) [Alcaligenes faecalis]
KM: 0.59 mM for N-Acetyl-D-Met (wild-type enzyme) [Alcaligenes faecalis]
kcat: 438 s-1 for N-Acetyl-D-Met (wild-type enzyme) [Alcaligenes faecalis]
Variants: C96D (inactive mutant enzymes) [Alcaligenes faecalis]; D366A (inactive mutant enzymes) [Alcaligenes faecalis]; H220A (inactive mutant enzymes) [Alcaligenes faecalis]
Crystal structure: crystal structure of the inactive H220A mutant displays that the endogenous Zn2+ shifts to alpha3 subsite coordinated by His67, His69, Cys96 and Asp366 [Alcaligenes faecalis]

Liu, J.; Nakayama, T.; Hemmi, H.; Asano, Y.; Tsuruoka, N.; Shimomura, K.; Nishijima, M.; Nishino, T. Microbacterium natoriense sp. nov., a novel D-aminoacylase-producing bacterium isolated from soil in Natori, Japan (2005), Int. J. Syst. Evol. Microbiol., 55, 661-665.
Organisms: Microbacterium natoriense
pH optimum: optimal growth at pH 5.0-7.0
pH range: growth range pH 5.0-9.0
Temperature optimum: optimal growth at 30°C
Temperature range: growth range 10-40°C

Yoshimune, K.; Ninomiya, Y.; Wakayama, M.; Moriguchi, M. Molecular chaperones facilitate the soluble expression of N-acyl-D-amino acid amidohydrolases in Escherichia coli (2004), J. Ind. Microbiol. Biotechnol., 31, 421-426.
Organisms: Achromobacter xylosoxidans, Achromobacter xylosoxidans A-6
Substrates and products: isozyme D-ANase is specific for N-acyl derivatives of neutral amino acids, while isozymes D-AAase and D-AGase are specific for N-acyl-D-aspartate and N-acyl-D-glutamate, respectively [Achromobacter xylosoxidans, Achromobacter xylosoxidans A-6]; N-acetyl-D-aspartate + H2O -> acetate + D-aspartate (substrate of isozyme D-AAase) [Achromobacter xylosoxidans, Achromobacter xylosoxidans A-6]; N-acetyl-D-glutamate + H2O -> acetate + D-glutamate (substrate of isozyme D-AGase) [Achromobacter xylosoxidans, Achromobacter xylosoxidans A-6]
Cloning: three isozymes D-ANase, D-AGase, and D-AAase, soluble expression of the enzyme in Escherichia coli facilitated by molecular chaperones, overview [Achromobacter xylosoxidans]

Kumagai, S.; Kobayashi, M.; Yamaguchi, S.; Kanaya, T.; Motohashi, R.; Isobe, K. A new D-aminoacylase from Defluvibacter sp. A 131-3 (2004), J. Mol. Catal. B, 30, 159-165.
Organisms: Defluvibacter sp., Defluvibacter sp. A 131-3
Substrates and products: N-acetyl-D-valine + H2O -> acetate + D-valine (preferred substrate, the enzyme is specific for N-acyl-D-amino acids) [Defluvibacter sp., Defluvibacter sp. A 131-3]
Inhibitors (-): CoCl2 [Defluvibacter sp.]; MnCl2 [Defluvibacter sp.]; NiCl2 [Defluvibacter sp.]; ZnCl2 [Defluvibacter sp.]
Subunits: monomer (1 * 56000) [Defluvibacter sp.]
Molecular weight: 56000 Da (1 * 56000) [Defluvibacter sp.]
pH optimum: 8 [Defluvibacter sp.]
Temperature optimum: 37 °C [Defluvibacter sp.]
pI: 5.3 [Defluvibacter sp.]
Purification: native enzyme to homogeneity [Defluvibacter sp.]
Application: synthesis (the enzyme can be useful in production of D-valine) [Defluvibacter sp.]

Wakayama, M.; Kitahata, S.; Manoch, L.; Tachiki, T.; Yoshimune, K.; Moriguchi, M. Production, purification and properties of D-aminoacylase from a newly isolated Trichoderma sp. SKW-36 (2004), Process Biochem., 39, 1119-1124.
Organisms: Trichoderma sp., Trichoderma sp. SKW-36
Substrates and products: N-acetyl-D-leucine + H2O -> acetate + D-leucine [Trichoderma sp., Trichoderma sp. SKW-36]; N-acetyl-D-methionine + H2O -> acetate + D-methionine [Trichoderma sp., Trichoderma sp. SKW-36]; N-acetyl-D-phenylalanine + H2O -> acetate + D-phenylalanine [Trichoderma sp., Trichoderma sp. SKW-36]; N-acetyl-D-valine + H2O -> acetate + D-valine [Trichoderma sp., Trichoderma sp. SKW-36]
Activators (+): the enzyme is not inducible by N-acyl-D-amino acids and D-amino acid [Trichoderma sp.]
KM: 1.89 mM for N-acetyl-D-methionine (pH 8.0, 50°C) [Trichoderma sp.]; 2.04 mM for N-acetyl-D-leucine (pH 8.0, 50°C) [Trichoderma sp.]
Specific activity: 42.1 µmol/min/mg (purified enzyme) [Trichoderma sp.]
Source tissue: constitutive enzyme [Trichoderma sp.]
Subunits: monomer (1 * 55000, SDS-PAGE) [Trichoderma sp.]
Molecular weight: 55000 Da (gel filtration) [Trichoderma sp.]
pH optimum: 8 [Trichoderma sp.]
Temperature optimum: 50 °C [Trichoderma sp.]
pI: 4.5 [Trichoderma sp.]
pH stability: 7-9 (purified enzyme, fully stable) [Trichoderma sp.]
Thermal stability: 40 °C (purified enzyme, fully stable up to 40°C) [Trichoderma sp.]; 60 °C (purified enzyme, inactivation) [Trichoderma sp.]
Purification: native enzyme to homogeneity by ammonium sulfate fractionation, anion exchange and hydrophobic interaction chromatography, and gel filtration [Trichoderma sp.]

Yoshimune, K.; Kanda, M.; Wakayama, M.; Kanda, S.; Sato, A.; Sakai, K.; Moriguchi, M. Role of arginine residues of D-aminoacylase from Alcaligenes xylosoxydans subsp. xylosoxydans A-6 (2005), Protein Pept. Lett., 12, 289-294.
Organisms: Achromobacter xylosoxidans, Achromobacter xylosoxidans A-6
Variants: R152K (site-directed mutagenesis, the mutation of isozymes D-AGase and D-AAase leads to increased partitioning of the recombinant protein in Escherichia coli inclusion bodies) [Achromobacter xylosoxidans]; R26K (site-directed mutagenesis, the mutation of isozymes D-AGase and D-AAase leads to increased partitioning of the recombinant protein in Escherichia coli inclusion bodies) [Achromobacter xylosoxidans]; R296K (site-directed mutagenesis, the mutation of isozymes D-AGase and D-AAase leads to increased partitioning of the recombinant protein in Escherichia coli inclusion bodies) [Achromobacter xylosoxidans]; R302K (site-directed mutagenesis, the mutation of isozymes D-AGase and D-AAase leads to increased partitioning of the recombinant protein in Escherichia coli inclusion bodies) [Achromobacter xylosoxidans]; R354K (site-directed mutagenesis, the mutation of isozymes D-AGase and D-AAase does not increase partitioning of the recombinant protein in Escherichia coli inclusion bodies) [Achromobacter xylosoxidans]; R377K (site-directed mutagenesis, the mutation of isozymes D-AGase and D-AAase does not increase partitioning of the recombinant protein in Escherichia coli inclusion bodies) [Achromobacter xylosoxidans]; R392K (site-directed mutagenesis, the mutation of isozymes D-AGase and D-AAase does not increase partitioning of the recombinant protein in Escherichia coli inclusion bodies) [Achromobacter xylosoxidans]
Subunits: arginine residues positioned between the N-terminnus and the central region of the enzyme are important in facilitating folding or stabilizing te structure of the enzyme [Achromobacter xylosoxidans]
Cloning: expression of wild-type and mutant enzymes in Escherichia coli [Achromobacter xylosoxidans]

Wu, W.; Xu, J.; Wu, Q.; Lu, D.; Lin, X. Promiscuous acylase-catalyzed Markovnikov addition of N-heterocycles to vinyl esters in organic media (2006), Adv. Synth. Catal., 348, 487-492.
Organisms: Escherichia coli
Substrates and products: the aza-Markovnikov addition reactions of 4-nitroimidazole to vinyl acetate catalyzed by D-aminoacylase is up to 1260fold faster than the respective non-enzymatic reaction
Application: synthesis (the aza-Markovnikov addition reactions of 4-nitroimidazole to vinyl acetate catalyzed by D-aminoacylase is up to 1260fold faster than the respective non-enzymatic reaction. New strategy to perform the Markovnikov addition)

Xu, J.; Zhang, F.; Liu, B.; Wu, Q.; Lin, X. Promiscuous zinc-dependent acylase-mediated carbon-carbon bond formation in organic media (2007), Chem. Commun. (Camb. ), 20, 2078-2080.
Organisms: Escherichia coli
Substrates and products: the enzyme catalyzes the carbon-carbon bond formation reaction of 1,3-dicarbonyl compounds to methyl vinyl ketone in organic media
Application: synthesis (development of a facile biotransformation path to perform Michael additions between 1,3-dicarbonyl compounds to methyl vinyl ketone by utilizing promiscuous D-aminoacylase as biocatalyst)

Yano, S.; Haruta, H.; Ikeda, T.; Kikuchi, T.; Murakami, M.; Moriguchi, M.; Wakayama, M. Engineering the substrate specificity of Alcaligenes D-aminoacylase useful for the production of D-amino acids by optical resolution (2011), J. Chromatogr. B, 879, 3247-3252.
Organisms: Achromobacter xylosoxidans, Achromobacter xylosoxidans A-6
Substrates and products: N-Acetyl-D-Ala + H2O -> acetate + D-Ala [Achromobacter xylosoxidans, Achromobacter xylosoxidans A-6]; N-Acetyl-D-Met + H2O -> acetate + D-Met (preferred substrate) [Achromobacter xylosoxidans, Achromobacter xylosoxidans A-6]; N-Acetyl-D-Trp + H2O -> acetate + D-Trp (poor substrate) [Achromobacter xylosoxidans, Achromobacter xylosoxidans A-6]
KM: 2.03 mM for N-Acetyl-D-Met (mutant enzyme F191W, in 100 mM HEPES (pH 7.0), at 30°C) [Achromobacter xylosoxidans]; 2.97 mM for N-Acetyl-D-Trp (mutant enzyme F191W, in 100 mM HEPES (pH 7.0), at 30°C) [Achromobacter xylosoxidans]; 4.8 mM for N-Acetyl-D-Met (wild type enzyme, in 100 mM HEPES (pH 7.0), at 30°C) [Achromobacter xylosoxidans]; 6.23 mM for N-Acetyl-D-Trp (wild type enzyme, in 100 mM HEPES (pH 7.0), at 30°C) [Achromobacter xylosoxidans]; 6.36 mM for N-Acetyl-D-Trp (mutant enzyme L298A, in 100 mM HEPES (pH 7.0), at 30°C) [Achromobacter xylosoxidans]; 38.61 mM for N-Acetyl-D-Ala (mutant enzyme F191W, in 100 mM HEPES (pH 7.0), at 30°C) [Achromobacter xylosoxidans]; 41 mM for N-Acetyl-D-Ala (wild type enzyme, in 100 mM HEPES (pH 7.0), at 30°C) [Achromobacter xylosoxidans]; 56.4 mM for N-Acetyl-D-Met (mutant enzyme L298A, in 100 mM HEPES (pH 7.0), at 30°C) [Achromobacter xylosoxidans]; 330 mM for N-Acetyl-D-Ala (mutant enzyme L298A, in 100 mM HEPES (pH 7.0), at 30°C) [Achromobacter xylosoxidans]
kcat: 5.97 s-1 for N-Acetyl-D-Ala (mutant enzyme L298A, in 100 mM HEPES (pH 7.0), at 30°C) [Achromobacter xylosoxidans]; 89.5 s-1 for N-Acetyl-D-Trp (wild type enzyme, in 100 mM HEPES (pH 7.0), at 30°C) [Achromobacter xylosoxidans]; 229 s-1 for N-Acetyl-D-Ala (wild type enzyme, in 100 mM HEPES (pH 7.0), at 30°C) [Achromobacter xylosoxidans]; 330 s-1 for N-Acetyl-D-Ala (mutant enzyme F191W, in 100 mM HEPES (pH 7.0), at 30°C) [Achromobacter xylosoxidans]; 404 s-1 for N-Acetyl-D-Trp (mutant enzyme L298A, in 100 mM HEPES (pH 7.0), at 30°C) [Achromobacter xylosoxidans]; 463 s-1 for N-Acetyl-D-Met (mutant enzyme L298A, in 100 mM HEPES (pH 7.0), at 30°C) [Achromobacter xylosoxidans]; 669 s-1 for N-Acetyl-D-Trp (mutant enzyme F191W, in 100 mM HEPES (pH 7.0), at 30°C) [Achromobacter xylosoxidans]; 829 s-1 for N-Acetyl-D-Met (mutant enzyme F191W, in 100 mM HEPES (pH 7.0), at 30°C) [Achromobacter xylosoxidans]; 1826 s-1 for N-Acetyl-D-Met (wild type enzyme, in 100 mM HEPES (pH 7.0), at 30°C) [Achromobacter xylosoxidans]
kcat/KM: 0.02 mM-1 s-1 for N-Acetyl-D-Ala (mutant enzyme L298A, in 100 mM HEPES (pH 7.0), at 30°C) [Achromobacter xylosoxidans]; 5.58 mM-1 s-1 for N-Acetyl-D-Ala (wild type enzyme, in 100 mM HEPES (pH 7.0), at 30°C) [Achromobacter xylosoxidans]; 8.21 mM-1 s-1 for N-Acetyl-D-Met (mutant enzyme L298A, in 100 mM HEPES (pH 7.0), at 30°C) [Achromobacter xylosoxidans]; 8.56 mM-1 s-1 for N-Acetyl-D-Ala (mutant enzyme F191W, in 100 mM HEPES (pH 7.0), at 30°C) [Achromobacter xylosoxidans]; 14.4 mM-1 s-1 for N-Acetyl-D-Trp (wild type enzyme, in 100 mM HEPES (pH 7.0), at 30°C) [Achromobacter xylosoxidans]; 63.5 mM-1 s-1 for N-Acetyl-D-Trp (mutant enzyme L298A, in 100 mM HEPES (pH 7.0), at 30°C) [Achromobacter xylosoxidans]; 225 mM-1 s-1 for N-Acetyl-D-Trp (mutant enzyme F191W, in 100 mM HEPES (pH 7.0), at 30°C) [Achromobacter xylosoxidans]; 381 mM-1 s-1 for N-Acetyl-D-Met (wild type enzyme, in 100 mM HEPES (pH 7.0), at 30°C) [Achromobacter xylosoxidans]; 407 mM-1 s-1 for N-Acetyl-D-Met (mutant enzyme F191W, in 100 mM HEPES (pH 7.0), at 30°C) [Achromobacter xylosoxidans]
Variants: F191W (the catalytic efficiency of the mutant toward N-acetyl-D-Trp and N-acetyl-D-Ala is enhanced by 15.6 and 1.5folds, respectively, compared with that of the wild type enzyme. The mutant retains its catalytic efficiency toward N-acetyl-D-Met compared with that of the wild type enzyme) [Achromobacter xylosoxidans]; L298A (the catalytic efficiency of the mutant toward N-acetyl-D-Trp is enhanced by 4.4folds compared with that of the wild type enzyme. The catalytic efficiency for N-acetyl-D-Met and N-acetyl-D-Ala decrease to between 2.5 and 5% of that of the wild type enzyme, respectively) [Achromobacter xylosoxidans]; L298F (the mutant shows rather lower activities toward all substrates tested including N-acetyl-D-Met compared with the wild type enzyme) [Achromobacter xylosoxidans]; M346F (the mutant shows rather lower activities toward all substrates tested including N-acetyl-D-Met compared with the wild type enzyme) [Achromobacter xylosoxidans]; V297F (the mutant shows partially lower activities toward all substrates tested compared with the wild type enzyme) [Achromobacter xylosoxidans]
Subunits: x * 52000, SDS-PAGE [Achromobacter xylosoxidans]
Molecular weight: 52000 Da (x * 52000, SDS-PAGE) [Achromobacter xylosoxidans]
Cloning: wild type and mutant enzymes are expressed in Escherichia coli JM109 cells [Achromobacter xylosoxidans]
Purification: DEAE-Toyopearl column chromatography and butyl-Cellulofine column chromatography [Achromobacter xylosoxidans]
Application: synthesis (the F191W mutant is considered to be useful for the enzymatic production of D-Trp which is an important building block of some therapeutic drugs) [Achromobacter xylosoxidans]

Enzyme: EC 3.5.1.81: N-Acyl-D-amino-acid deacylase.
Class: Hydrolases > Acting on carbon-nitrogen bonds, other than peptide bonds > In linear amides
Synonyms: AcyM, D-AAase, D-AGase, D-Amino acylase, D-Aminoacylase, D-ANase, D-NAase, DAA, N-Acyl-D-amino acid amidohydrolase, N-acyl-D-amino-acid deacylase, N-Acyl-D-aspartate amidohydrolase, N-acyl-D-glutamate amidohydrolase, N-D-AAase
Wakayama 1995, Protein: subsp. xylosoxydans A-6
Wakayama 1996, Protein: subsp. xylosoxydans A-6
Yang 1992, Protein: basonym Alcaligenes denitrificans, strain DA 181
Wakayama 2000, Protein: subsp. xylosoxydans A-6
Liaw 2003, Protein: Q9AGH8 [Alcaligenes faecalis, Alcaligenes faecalis DA1]
Liaw 2003, Names used: D-Aminoacylase [Alcaligenes faecalis]
Lai 2004, Protein: Q9AGH8 [Alcaligenes faecalis, Alcaligenes faecalis DA1]
Liu 2005, Protein: sp. nov., strain TNJL143-2, isolated from soil in Natori, Japan, a rod-shaped, Gram-positive, non-spore-forming, strictly aerobic bacterium without motility
Liu 2005, Names used: D-Aminoacylase; N-Acyl-D-amino acid amidohydrolase
Yoshimune 2004, Protein: three isozymes D-ANase, D-AGase, and D-AAase [Achromobacter xylosoxidans, Achromobacter xylosoxidans A-6]
Yoshimune 2004, Names used: D-AAase [Achromobacter xylosoxidans]; D-AGase [Achromobacter xylosoxidans]; D-ANase [Achromobacter xylosoxidans]; N-Acyl-D-amino acid amidohydrolase [Achromobacter xylosoxidans]
Kumagai 2004, Names used: D-Aminoacylase [Defluvibacter sp.]
Wakayama 2004, Protein: isolated from soil, constitutive enzyme [Trichoderma sp., Trichoderma sp. SKW-36]
Wakayama 2004, Names used: D-Aminoacylase [Trichoderma sp.]
Yoshimune 2005, Protein: three isozymes D-ANase, D-AGase, and D-AAase [Achromobacter xylosoxidans, Achromobacter xylosoxidans A-6]
Yoshimune 2005, Names used: D-AAase [Achromobacter xylosoxidans]; D-AGase [Achromobacter xylosoxidans]; D-Aminoacylase [Achromobacter xylosoxidans]; D-ANase [Achromobacter xylosoxidans]; N-Acyl-D-aspartate amidohydrolase [Achromobacter xylosoxidans]; N-acyl-D-glutamate amidohydrolase [Achromobacter xylosoxidans]
Xu 2007, Names used: D-Aminoacylase
Yano 2011a, Protein: subsp. xylosoxydans [Achromobacter xylosoxidans, Achromobacter xylosoxidans A-6]
Yano 2011a, Names used: D-Aminoacylase [Achromobacter xylosoxidans]; D-NAase [Achromobacter xylosoxidans]